Candidate Homo sapiens genes, from OCR of the figure and alias matching: SND1, SGTA, GET3

Caption: Proposed posttranslational host targeting pathways for T4ASS- and T4BSS-secreted TMEs to the ER membrane. The position and hydrophobicity of the TMS determine the pathway by which a membrane protein is targeted to the ER membrane. Based on established recognition principles of eukaryotic targeting factors, the frequency of specific biophysical features of T4SS-secreted TMEs was mapped onto characterized ER-targeting pathways (high frequency, dark blue; low frequency, light yellow; see Figs 1–3). Targeting factors include the SRP, SRP-independent targeting factor 1 (Snd1), the chaperones Hsp40, Hsp70, and Hsp90, the chaperone SGTA, and the guided-entry of tail-anchored proteins factor 3 (GET3). Tail-anchored proteins are defined by a TMS located within the C-terminal 65–70 aa
Paper: Transmembrane effector substrates of type IV secretion systems: mechanisms of secretion and insertion into host cell membranes. Sarah-Maria Trenz, et al. Microlife. 2026;7(NA). PMC12981334, F7
Pathway figure: Proposed posttranslational host targeting pathways for T4ASS- and T4BSS-secreted TMEs to the ER membrane
